Pentose and glucuronate interconversions; in Acinetobacter baumannii ATCC 19606 = CIP 70.34 = JCM 6841
Subsystem of Curated model of A. baumannii ATCC 19606 (BioModels MODEL2406250008), a genome-scale metabolic model of Acinetobacter baumannii ATCC 19606 = CIP 70.34 = JCM 6841. It holds 1 reaction and 1 gene.

1. ATP:D-ribose 5-phosphotransferase (R01051)
   D-Ribose + ATP → D-Ribose 5-phosphate + ADP  (cytoplasm)
   Genes: PROKKA_02709